# IFI16 (interferon gamma inducible protein 16)

Organism: Homo sapiens
Source: PhosphoSitePlus regulatory sites

Modified sites with a known effect (5):
- K3 ubiquitylation: _____MGkKYKNIVL | function: protein degradation | process: signaling pathway regulation | protein binding: STING (induced) | note: IFI16 degradation inhibits viral DNA-induced IFN-I production | PMID 31665637
- K4 ubiquitylation: ____MGKkYKNIVLL | function: protein degradation | process: signaling pathway regulation | protein binding: STING (induced) | note: IFI16 degradation inhibits viral DNA-induced IFN-I production | PMID 31665637
- K6 ubiquitylation: __MGKKYkNIVLLKG | function: protein degradation | process: signaling pathway regulation | protein binding: STING (induced) | note: IFI16 degradation inhibits viral DNA-induced IFN-I production | PMID 31665637
- K99 acetylation: PALSRKRkKEVDATS | function: intracellular localization | PMID 22691496
- K128 acetylation: EATPGAQkRKKSTKE | function: intracellular localization | PMID 22691496

Protein type: Transcription factor
UniProt: Q16666
